EC 2.7.11.B1: serine/threonine protein kinase ST1565 (BRENDA)

Duan, X.; He, Z.G. Characterization of the specific interaction between archaeal FHA domain-containing protein and the promoter of a flagellar-like gene-cluster and its regulation by phosphorylation (2010), Biochem. Biophys. Res. Commun., 407, 242-247.
Organisms: Sulfurisphaera tokodaii, Sulfurisphaera tokodaii 7
Protein: ST1565 (Q970N3) [Sulfurisphaera tokodaii, Sulfurisphaera tokodaii 7]
Natural substrates and products: ATP + [forkhead-associated-domain-containing protein ST0829] -> ADP + [forkhead-associated-domain-containing protein ST0829]phosphate (phosphorylation of the forkhead-associated-domain-containing protein negatively regulates its specific DNA-binding activity. The interaction between ST0829 and the archaeal flagellar protein-encoding operon ST2519p can be inhibited by wild-type Ser/Thr protein kinase ST1565, but is not significantly affected by its mutant variant ST1565-K166A that lacks kinase activity) [Sulfurisphaera tokodaii, Sulfurisphaera tokodaii 7]
Substrates and products: ATP + [forkhead-associated-domain-containing protein ST0829] -> ADP + [forkhead-associated-domain-containing protein ST0829]phosphate [Sulfurisphaera tokodaii, Sulfurisphaera tokodaii 7]
Variants: K166A (mutant enzyme lacks kinase activity) [Sulfurisphaera tokodaii]
pH optimum: 7.4 (assay at) [Sulfurisphaera tokodaii]
Temperature optimum: 55 °C [Sulfurisphaera tokodaii]
Names used: Ser/Thr protein kinase ST1565 [Sulfurisphaera tokodaii]

Wang, B.; Yang, S.; Zhang, L.; He, Z.G. Archaeal eukaryote-like serine/threonine protein kinase interacts with and phosphorylates a forkhead-associated-domain-containing protein (2010), J. Bacteriol., 192, 1956-1964.
Organisms: Sulfurisphaera tokodaii, Sulfurisphaera tokodaii 7
Protein: ST1565 (Q970N3) [Sulfurisphaera tokodaii, Sulfurisphaera tokodaii 7]
Natural substrates and products: ATP + [forkhead-associated-domain-containing protein ST0829] -> ADP + [forkhead-associated-domain-containing protein ST0829]phosphate (forkhead-associated-domain-containing protein ST0829 is a potential transcriptional regulator. The phosphorylation signal might participate in transcriptional regulation, and may be vital for the extreme acidothermophilic archaeon to exhibit appropriate adaptive responses to environmental cues) [Sulfurisphaera tokodaii, Sulfurisphaera tokodaii 7]
Substrates and products: ATP + [forkhead-associated-domain-containing protein ST0829] -> ADP + [forkhead-associated-domain-containing protein ST0829]phosphate (Thr329 is part of a major activation site in the kinase, while Thr326 is a negative regulation site. Several mutants with amino acid substitutions in the conserved forkhead-associated-domain sites of ST0829 do not physically interact with the kinase) [Sulfurisphaera tokodaii, Sulfurisphaera tokodaii 7]
Metals and ions: Mg2+ (8% of the activation compared to Mn2+) [Sulfurisphaera tokodaii]; Mn2+ (the enzyme prefers Mn2+ as a cofactor for autophosphorylation and for substrate phosphorylation. Very low levels of activity were observed when several other metal ions, such as Ni2+, Zn2+, Mg2+, and Ca2+ are added) [Sulfurisphaera tokodaii]
Function: physiological function (forkhead-associated-domain-containing protein ST0829 is a potential transcriptional regulator. The phosphorylation signal might participate in transcriptional regulation, and may be vital for the extreme acidothermophilic archaeon to exhibit appropriate adaptive responses to environmental cues) [Sulfurisphaera tokodaii]
Variants: D287A (mutant enzyme exhibits very weak activity) [Sulfurisphaera tokodaii]; D314A (mutant enzyme exhibits very weak activity) [Sulfurisphaera tokodaii]; K166A (mutant enzyme exhibits very weak activity) [Sulfurisphaera tokodaii]; T326A (mutant enzyme exhibits a higher level of autophosphorylation activity than the wild-type protein) [Sulfurisphaera tokodaii]; T329A (mutant enzyme exhibits very weak activity) [Sulfurisphaera tokodaii]
pH optimum: 5.5-7.5 [Sulfurisphaera tokodaii]
pH range: 4.5-8.5 (pH 4.5: about 30% of maximal activity, pG 8.5: about 20% of maximal activity) [Sulfurisphaera tokodaii]
Temperature optimum: 45 °C [Sulfurisphaera tokodaii]
Temperature range: 37-80 °C (37°C: about 55% of maximal activity, 80°C: about 80% of maximal activity) [Sulfurisphaera tokodaii]
Names used: STK_15650 (locus name) [Sulfurisphaera tokodaii]